Relations of Homo sapiens PLA1A in HumanCyc, through Pathway Commons
The pairs below are inferred automatically from reactions and complexes. Any citations are for those, not for the pair itself.

PLA1A catalyses a step that follows the step catalysed by PTDSS1 [PMID 10196188, 19014349]; PTDSS2 [PMID 10196188, 19014349].
PLA1A controls consumption of 3-sn-phosphatidyl-L-serine [PMID 10196188, 17101204].
PLA1A controls production of fatty acid [PMID 10196188]; sn-glycero-3-phosphoserine(1-) [PMID 10196188].